Homocysteine
Cavia porcellus, Comparative Toxicogenomics Database, MeSH D006710

Effects on cell and tissue processes:
- 1,2-Dihydroxybenzene-3,5-Disulfonic Acid Disodium Salt inhibits the reaction [Homocysteine inhibits the reaction [Acetylcholine inhibits the reaction [Phenylephrine results in increased vasoconstriction]]], in Pulmonary Artery (PMID 16621637)
- 1,2-Dihydroxybenzene-3,5-Disulfonic Acid Disodium Salt inhibits the reaction [Homocysteine promotes the reaction [Phenylephrine results in increased vasoconstriction]], in Pulmonary Artery (PMID 16621637)
- Homocysteine inhibits the reaction [Acetylcholine inhibits the reaction [Phenylephrine results in increased vasoconstriction]], in Pulmonary Artery (PMID 16621637)
- Homocysteine promotes the reaction [[Calcium Chloride co-treated with Potassium Chloride] results in increased vasoconstriction], in Pulmonary Artery (PMID 16621637)
- Homocysteine promotes the reaction [Phenylephrine results in increased vasoconstriction], in Pulmonary Artery (PMID 16621637)
- Homocysteine promotes the reaction [Potassium Chloride results in increased vasoconstriction], in Pulmonary Artery (PMID 16621637)
- N-(oxo-5,6-dihydrophenanthridin-2-yl)-N,N-dimethylacetamide hydrochloride inhibits the reaction [Homocysteine inhibits the reaction [Acetylcholine inhibits the reaction [Phenylephrine results in increased vasoconstriction]]], in Pulmonary Artery (PMID 16621637)
- N-(oxo-5,6-dihydrophenanthridin-2-yl)-N,N-dimethylacetamide hydrochloride inhibits the reaction [Homocysteine promotes the reaction [Phenylephrine results in increased vasoconstriction]], in Pulmonary Artery (PMID 16621637)
